SEED subsystem: L-ascorbate utilization (and related gene clusters)

A scenario is the conversion of a defined substrate into a defined product. Each reaction list is pooled over the scenarios named above it and their alternative paths, so a single conversion may use only some of its reactions.

Scenario: Ascorbate6P to Xylulose5P
  NAD + 3-Dehydro-L-gulonate <=> NADH + H+ + 2,3-Dioxo-L-gulonate (EC 1.1.1.130)
  NADP + 3-Dehydro-L-gulonate <=> NADPH + H+ + 2,3-Dioxo-L-gulonate (EC 1.1.1.130)
  L-ribulose-5-phosphate <=> L-Xylulose 5-phosphate (EC 5.-.-.-, 5.1.3.1, 5.1.3.22)
  L-ribulose-5-phosphate <=> D-Xylulose5-phosphate (EC 5.1.3.4)
  H2O + L-Ascorbate 6-phosphate <=> 3-keto-L-gulonate-6-phosphate (EC 3.1.1.-)
  H+ + 3-keto-L-gulonate-6-phosphate => CO2 + L-Xylulose 5-phosphate (EC 4.1.1.85)